Lactose degradation in Staphylococcus aureus (strain JH1)

Class: Carbohydrate metabolism

Sub-pathway: D-galactose 6-phosphate and beta-D-glucose from lactose 6-phosphate
Step 1 of 1: 6-phospho-beta-galactosidase, gene lacG (SaurJH1_2259), UniProt A6U3R9, EC 3.2.1.85
  a 6-phospho-beta-D-galactoside + H2O = D-galactose 6-phosphate + an alcohol [RHEA:24568]
  Evidence for the pathway: by sequence model
